Organism: Homo sapiens
Source: UbiBrowser, known E3 ligase substrates

Substrates (15):
- ASS1 (argininosuccinate synthase 1): PMID 34184805
- BIRC3 (baculoviral IAP repeat containing 3): PMID 11907583
- CASP8 (caspase 8): PMID 24287696
- DUSP14 (dual specificity phosphatase 14): PMID 26521044
- DYRK1A (dual specificity tyrosine phosphorylation regulated kinase 1A): PMID 34117217
- IKBKE (inhibitor of nuclear factor kappa B kinase subunit epsilon): PMID 23453969
- KRR1 (KRR1 small subunit processome component): PMID 19810754
- MAP3K14 (mitogen-activated protein kinase kinase kinase 14)
- MAPK11 (mitogen-activated protein kinase 11): PMID 19584093
- MLST8 (MTOR associated protein MLST8): PMID 28489822
- MOAP1 (modulator of apoptosis 1): PMID 29470995
- RIPK1 (receptor interacting serine/threonine kinase 1): PMID 18641654
- TICAM1 (TIR domain containing adaptor molecule 1): PMID 20047764
- TRAF2 (TNF receptor associated factor 2): PMID 20876871
- ZBTB17 (zinc finger and BTB domain containing 17): PMID 20577214

E3 family: RING
E3 ubiquitin ligase: TRAF2 (TNF receptor associated factor 2)
